Category: Other;Synaptotagmin
Organism: Homo sapiens
Source: Almen2009, classes

Members (12):
1. SYT1, SYT10, SYT11, SYT13, SYT15, SYT2, SYT3, SYT4, SYT5, SYT6, SYT8, SYT9